(R)-Propane-1,2-diol
KEGG compound C02912
Also called: (R)-1,2-Propanediol; (R)-Propylene glycol

[Properties]
* Formula: C3H8O2
* Exact mass: 76.0524
* Mol weight: 76.09

[Reactions]
* (R)-Propane-1,2-diol + NAD+ <=> (R)-Lactaldehyde + NADH + H+ (R03080, EC 1.1.1.77)

[Cross-references]
* CAS: 4254-14-2
* PubChem: 5836
* PDB-CCD: PGR[PDBj]
* NIKKAJI: J9.257F
